RHEA:19845: isonocardicin synthase

Enzyme classification: EC 2.5.1.38, isonocardicin synthase
Equation: nocardicin E + S-adenosyl-L-methionine = isonocardicin A + S-methyl-5'-thioadenosine + H(+)
Left side:
- nocardicin E [nocardicin E(2−)]: CHEBI:77885; formula C19H15N3O7, charge -2; SMILES O=C(N[C@H]1CN([C@@H](C(=O)[O-])c2ccc(O)cc2)C1=O)/C(=N\[O-])c1ccc(O)cc1
- S-adenosyl-L-methionine [S-adenosyl-L-methionine zwitterion]: CHEBI:59789; formula C15H23N6O5S, charge 1; SMILES C[S+](CC[C@H]([NH3+])C(=O)[O-])C[C@H]1O[C@@H](n2cnc3c(N)ncnc32)[C@H](O)[C@@H]1O
Right side:
- isonocardicin A [isonocardicin A(2−)]: CHEBI:77633; formula C23H22N4O9, charge -2; SMILES [NH3+][C@@H](CCOc1ccc(/C(=N/[O-])C(=O)N[C@H]2CN([C@@H](C(=O)[O-])c3ccc(O)cc3)C2=O)cc1)C(=O)[O-]
- S-methyl-5'-thioadenosine [5'-S-methyl-5'-thioadenosine]: CHEBI:17509; formula C11H15N5O3S, charge 0; SMILES CSC[C@H]1O[C@@H](n2cnc3c(N)ncnc32)[C@H](O)[C@@H]1O
- H(+) [hydron]: CHEBI:15378; formula H, charge 1; SMILES [H+]
Reaction SMILES (left to right): O=C(N[C@H]1CN([C@@H](C(=O)[O-])C2=CC=C(O)C=C2)C1=O)/C(=N\[O-])C1=CC=C(O)C=C1.C[S+](CC[C@H]([NH3+])C(=O)[O-])C[C@H]1O[C@@H](N2C=NC3=C2N=CN=C3N)[C@H](O)[C@@H]1O>>[NH3+][C@@H](CCOC1=CC=C(/C(=N/[O-])C(=O)N[C@H]2CN([C@@H](C(=O)[O-])C3=CC=C(O)C=C3)C2=O)C=C1)C(=O)[O-].CSC[C@H]1O[C@@H](N2C=NC3=C2N=CN=C3N)[C@H](O)[C@@H]1O.[H+]
Status: approved, chemically balanced.
Gene Ontology function: GO:0050007 isonocardicin synthase activity
Cross-references: MetaCyc ISONOCARDICIN-SYNTHASE-RXN; KEGG R03072

Enzymes curated in Swiss-Prot (1 proteins, 1 organisms):
- Nocardia uniformis subsp. tsuyamanensis: nat, Isonocardicin synthase (Q9RAH6; experimental; PMID:9804844)

Literature: PMID:15629944, PMID:9804844
